NAT8: pathway-derived functional interactions
Reactome functional interaction network. Organism: Homo sapiens.

- NAT8 acts on [catalysis] BACE1.